Inulin (part 6 of 9)
Mus musculus, Comparative Toxicogenomics Database, MeSH D007444

- [perfluorooctane sulfonic acid co-treated with Inulin] results in decreased expression of MUP15 mRNA (PMID 36331819)
- [perfluorooctane sulfonic acid co-treated with Inulin] results in decreased expression of MUP17 mRNA (PMID 36331819)
- [perfluorooctane sulfonic acid co-treated with Inulin] results in decreased expression of MUP18 mRNA (PMID 36331819)
- [perfluorooctane sulfonic acid co-treated with Inulin] results in increased expression of MUP20 mRNA (PMID 36331819)
- [perfluorooctane sulfonic acid co-treated with Inulin] results in increased expression of MUP6 mRNA (PMID 36331819)
- [perfluorooctane sulfonic acid co-treated with Inulin] results in decreased expression of MUP9 mRNA (PMID 36331819)
- [perfluorooctane sulfonic acid co-treated with Inulin] results in increased expression of MUP-PS19 mRNA (PMID 36331819)
- [perfluorooctane sulfonic acid co-treated with Inulin] results in decreased expression of MUP-PS7 mRNA (PMID 36331819)
- [perfluorooctane sulfonic acid co-treated with Inulin] results in increased expression of MVP mRNA (PMID 36331819)
- [perfluorooctane sulfonic acid co-treated with Inulin] results in decreased expression of MX2 mRNA (PMID 36331819)
- [perfluorooctane sulfonic acid co-treated with Inulin] results in decreased expression of MXRA8 mRNA (PMID 36331819)
- [perfluorooctane sulfonic acid co-treated with Inulin] results in decreased expression of MYADM mRNA (PMID 36331819)
- [perfluorooctane sulfonic acid co-treated with Inulin] results in increased expression of MYC mRNA (PMID 36331819)
- [perfluorooctane sulfonic acid co-treated with Inulin] results in decreased expression of MYH10 mRNA (PMID 36331819)
- [perfluorooctane sulfonic acid co-treated with Inulin] results in increased expression of MYH14 mRNA (PMID 36331819)
- [perfluorooctane sulfonic acid co-treated with Inulin] results in decreased expression of MYH9 mRNA (PMID 36331819)
- [perfluorooctane sulfonic acid co-treated with Inulin] results in decreased expression of MYL12A mRNA (PMID 36331819)
- [perfluorooctane sulfonic acid co-treated with Inulin] results in decreased expression of MYO10 mRNA (PMID 36331819)
- [perfluorooctane sulfonic acid co-treated with Inulin] results in increased expression of MYO15B mRNA (PMID 36331819)
- [perfluorooctane sulfonic acid co-treated with Inulin] results in decreased expression of MYO18A mRNA (PMID 36331819)
- [perfluorooctane sulfonic acid co-treated with Inulin] results in decreased expression of MYO1B mRNA (PMID 36331819)
- [perfluorooctane sulfonic acid co-treated with Inulin] results in decreased expression of MYO1D mRNA (PMID 36331819)
- [perfluorooctane sulfonic acid co-treated with Inulin] results in decreased expression of MYO1E mRNA (PMID 36331819)
- [perfluorooctane sulfonic acid co-treated with Inulin] results in increased expression of MYO5B mRNA (PMID 36331819)
- [perfluorooctane sulfonic acid co-treated with Inulin] results in increased expression of NAALADL2 mRNA (PMID 36331819)
- [perfluorooctane sulfonic acid co-treated with Inulin] results in decreased expression of NAB2 mRNA (PMID 36331819)
- [perfluorooctane sulfonic acid co-treated with Inulin] results in increased expression of NADK mRNA (PMID 36331819)
- [perfluorooctane sulfonic acid co-treated with Inulin] results in increased expression of NADK2 mRNA (PMID 36331819)
- [perfluorooctane sulfonic acid co-treated with Inulin] results in increased expression of NAGK mRNA (PMID 36331819)
- [perfluorooctane sulfonic acid co-treated with Inulin] results in decreased expression of NAIF1 mRNA (PMID 36331819)
- [perfluorooctane sulfonic acid co-treated with Inulin] results in decreased expression of NARF mRNA (PMID 36331819)
- [perfluorooctane sulfonic acid co-treated with Inulin] results in increased expression of NAT1 mRNA (PMID 36331819)
- [perfluorooctane sulfonic acid co-treated with Inulin] results in increased expression of NAT8F5 mRNA (PMID 36331819)
- [perfluorooctane sulfonic acid co-treated with Inulin] results in decreased expression of NAV1 mRNA (PMID 36331819)
- [perfluorooctane sulfonic acid co-treated with Inulin] results in increased expression of NAXE mRNA (PMID 36331819)
- [perfluorooctane sulfonic acid co-treated with Inulin] results in decreased expression of NBR1 mRNA (PMID 36331819)
- [perfluorooctane sulfonic acid co-treated with Inulin] results in increased expression of NCALD mRNA (PMID 36331819)
- [perfluorooctane sulfonic acid co-treated with Inulin] results in decreased expression of NCBP1 mRNA (PMID 36331819)
- [perfluorooctane sulfonic acid co-treated with Inulin] results in decreased expression of NCOA5 mRNA (PMID 36331819)
- [perfluorooctane sulfonic acid co-treated with Inulin] results in increased expression of NDRG1 mRNA (PMID 36331819)
- [perfluorooctane sulfonic acid co-treated with Inulin] results in decreased expression of NDST2 mRNA (PMID 36331819)
- [perfluorooctane sulfonic acid co-treated with Inulin] results in increased expression of NDUFAF6 mRNA (PMID 36331819)
- [perfluorooctane sulfonic acid co-treated with Inulin] results in increased expression of NEBL mRNA (PMID 36331819)
- [perfluorooctane sulfonic acid co-treated with Inulin] results in decreased expression of NECAB1 mRNA (PMID 36331819)
- [perfluorooctane sulfonic acid co-treated with Inulin] results in decreased expression of NEDD4L mRNA (PMID 36331819)
- [perfluorooctane sulfonic acid co-treated with Inulin] results in increased expression of NEK4 mRNA (PMID 36331819)
- [perfluorooctane sulfonic acid co-treated with Inulin] results in decreased expression of NFASC mRNA (PMID 36331819)
- [perfluorooctane sulfonic acid co-treated with Inulin] results in decreased expression of NFAT5 mRNA (PMID 36331819)
- [perfluorooctane sulfonic acid co-treated with Inulin] results in decreased expression of NFATC1 mRNA (PMID 36331819)
- [perfluorooctane sulfonic acid co-treated with Inulin] results in decreased expression of NFIC mRNA (PMID 36331819)
- [perfluorooctane sulfonic acid co-treated with Inulin] results in decreased expression of NFIL3 mRNA (PMID 36331819)
- [perfluorooctane sulfonic acid co-treated with Inulin] results in decreased expression of NFIX mRNA (PMID 36331819)
- [perfluorooctane sulfonic acid co-treated with Inulin] results in increased expression of NFS1 mRNA (PMID 36331819)
- [perfluorooctane sulfonic acid co-treated with Inulin] results in increased expression of NFU1 mRNA (PMID 36331819)
- [perfluorooctane sulfonic acid co-treated with Inulin] results in increased expression of NFYB mRNA (PMID 36331819)
- [perfluorooctane sulfonic acid co-treated with Inulin] results in decreased expression of NGF mRNA (PMID 36331819)
- [perfluorooctane sulfonic acid co-treated with Inulin] results in decreased expression of NGFR mRNA (PMID 36331819)
- [perfluorooctane sulfonic acid co-treated with Inulin] results in increased expression of NHERF1 mRNA (PMID 36331819)
- [perfluorooctane sulfonic acid co-treated with Inulin] results in increased expression of NHP2 mRNA (PMID 36331819)
- [perfluorooctane sulfonic acid co-treated with Inulin] results in increased expression of NIFK mRNA (PMID 36331819)
- [perfluorooctane sulfonic acid co-treated with Inulin] results in decreased expression of NIPAL1 mRNA (PMID 36331819)
- [perfluorooctane sulfonic acid co-treated with Inulin] results in decreased expression of NIPBL mRNA (PMID 36331819)
- [perfluorooctane sulfonic acid co-treated with Inulin] results in decreased expression of NIPSNAP2 mRNA (PMID 36331819)
- [perfluorooctane sulfonic acid co-treated with Inulin] results in increased expression of NLE1 mRNA (PMID 36331819)
- [perfluorooctane sulfonic acid co-treated with Inulin] results in decreased expression of NLGN2 mRNA (PMID 36331819)
- [perfluorooctane sulfonic acid co-treated with Inulin] results in increased expression of NLN mRNA (PMID 36331819)
- [perfluorooctane sulfonic acid co-treated with Inulin] results in increased expression of NME1 mRNA (PMID 36331819)
- [perfluorooctane sulfonic acid co-treated with Inulin] results in increased expression of NMRK1 mRNA (PMID 36331819)
- [perfluorooctane sulfonic acid co-treated with Inulin] results in increased expression of NMT2 mRNA (PMID 36331819)
- [perfluorooctane sulfonic acid co-treated with Inulin] results in decreased expression of NNMT mRNA (PMID 36331819)
- [perfluorooctane sulfonic acid co-treated with Inulin] results in increased expression of NOA1 mRNA (PMID 36331819)
- [perfluorooctane sulfonic acid co-treated with Inulin] results in increased expression of NOL3 mRNA (PMID 36331819)
- [perfluorooctane sulfonic acid co-treated with Inulin] results in decreased expression of NOL7 mRNA (PMID 36331819)
- [perfluorooctane sulfonic acid co-treated with Inulin] results in increased expression of NOP56 mRNA (PMID 36331819)
- [perfluorooctane sulfonic acid co-treated with Inulin] results in decreased expression of NOSTRIN mRNA (PMID 36331819)
- [perfluorooctane sulfonic acid co-treated with Inulin] results in increased expression of NOX4 mRNA (PMID 36331819)
- [perfluorooctane sulfonic acid co-treated with Inulin] results in increased expression of NPNT mRNA (PMID 36331819)
- [perfluorooctane sulfonic acid co-treated with Inulin] results in increased expression of NQO1 mRNA (PMID 36331819)
- [perfluorooctane sulfonic acid co-treated with Inulin] results in increased expression of NQO2 mRNA (PMID 36331819)
- [perfluorooctane sulfonic acid co-treated with Inulin] results in increased expression of NR2C1 mRNA (PMID 36331819)
- [perfluorooctane sulfonic acid co-treated with Inulin] results in decreased expression of NR4A1 mRNA (PMID 36331819)
- [perfluorooctane sulfonic acid co-treated with Inulin] results in decreased expression of NRADD mRNA (PMID 36331819)
- [perfluorooctane sulfonic acid co-treated with Inulin] results in increased expression of NRARP mRNA (PMID 36331819)
- [perfluorooctane sulfonic acid co-treated with Inulin] results in decreased expression of NREP mRNA (PMID 36331819)
- [perfluorooctane sulfonic acid co-treated with Inulin] results in increased expression of NRP2 mRNA (PMID 36331819)
- [perfluorooctane sulfonic acid co-treated with Inulin] results in decreased expression of NRXN1 mRNA (PMID 36331819)
- [perfluorooctane sulfonic acid co-treated with Inulin] results in decreased expression of NSD3 mRNA (PMID 36331819)
- [perfluorooctane sulfonic acid co-treated with Inulin] results in increased expression of NSDHL mRNA (PMID 36331819)
- [perfluorooctane sulfonic acid co-treated with Inulin] results in increased expression of NSMCE1 mRNA (PMID 36331819)
- [perfluorooctane sulfonic acid co-treated with Inulin] results in decreased expression of NSMF mRNA (PMID 36331819)
- [perfluorooctane sulfonic acid co-treated with Inulin] results in increased expression of NT5DC1 mRNA (PMID 36331819)
- [perfluorooctane sulfonic acid co-treated with Inulin] results in decreased expression of NTN1 mRNA (PMID 36331819)
- [perfluorooctane sulfonic acid co-treated with Inulin] results in increased expression of NTRK1 mRNA (PMID 36331819)
- [perfluorooctane sulfonic acid co-treated with Inulin] results in decreased expression of NTRK2 mRNA (PMID 36331819)
- [perfluorooctane sulfonic acid co-treated with Inulin] results in increased expression of NUDCD2 mRNA (PMID 36331819)
- [perfluorooctane sulfonic acid co-treated with Inulin] results in increased expression of NUDT10 mRNA (PMID 36331819)
- [perfluorooctane sulfonic acid co-treated with Inulin] results in decreased expression of NUDT7 mRNA (PMID 36331819)
- [perfluorooctane sulfonic acid co-treated with Inulin] results in decreased expression of NUF2 mRNA (PMID 36331819)
- [perfluorooctane sulfonic acid co-treated with Inulin] results in decreased expression of NUMB mRNA (PMID 36331819)
- [perfluorooctane sulfonic acid co-treated with Inulin] results in decreased expression of NUP214 mRNA (PMID 36331819)
- [perfluorooctane sulfonic acid co-treated with Inulin] results in increased expression of NUP43 mRNA (PMID 36331819)
- [perfluorooctane sulfonic acid co-treated with Inulin] results in increased expression of NUTF2 mRNA (PMID 36331819)
- [perfluorooctane sulfonic acid co-treated with Inulin] results in decreased expression of OAS1A mRNA (PMID 36331819)
- [perfluorooctane sulfonic acid co-treated with Inulin] results in decreased expression of OASL2 mRNA (PMID 36331819)
- [perfluorooctane sulfonic acid co-treated with Inulin] results in decreased expression of OBSL1 mRNA (PMID 36331819)
- [perfluorooctane sulfonic acid co-treated with Inulin] results in increased expression of OCIAD2 mRNA (PMID 36331819)
- [perfluorooctane sulfonic acid co-treated with Inulin] results in increased expression of ODR4 mRNA (PMID 36331819)
- [perfluorooctane sulfonic acid co-treated with Inulin] results in decreased expression of OGDH mRNA (PMID 36331819)
- [perfluorooctane sulfonic acid co-treated with Inulin] results in increased expression of OGFOD2 mRNA (PMID 36331819)
- [perfluorooctane sulfonic acid co-treated with Inulin] results in decreased expression of OGT mRNA (PMID 36331819)
- [perfluorooctane sulfonic acid co-treated with Inulin] results in increased expression of OLA1 mRNA (PMID 36331819)
- [perfluorooctane sulfonic acid co-treated with Inulin] results in increased expression of OLFML1 mRNA (PMID 36331819)
- [perfluorooctane sulfonic acid co-treated with Inulin] results in decreased expression of OLFML2A mRNA (PMID 36331819)
- [perfluorooctane sulfonic acid co-treated with Inulin] results in decreased expression of OLFML3 mRNA (PMID 36331819)
- [perfluorooctane sulfonic acid co-treated with Inulin] results in decreased expression of OLIG1 mRNA (PMID 36331819)
- [perfluorooctane sulfonic acid co-treated with Inulin] results in decreased expression of ONECUT2 mRNA (PMID 36331819)
- [perfluorooctane sulfonic acid co-treated with Inulin] results in increased expression of ORC4 mRNA (PMID 36331819)
- [perfluorooctane sulfonic acid co-treated with Inulin] results in increased expression of ORM1 mRNA (PMID 36331819)
- [perfluorooctane sulfonic acid co-treated with Inulin] results in increased expression of ORM2 mRNA (PMID 36331819)
- [perfluorooctane sulfonic acid co-treated with Inulin] results in increased expression of ORM3 mRNA (PMID 36331819)
- [perfluorooctane sulfonic acid co-treated with Inulin] results in decreased expression of OS9 mRNA (PMID 36331819)
- [perfluorooctane sulfonic acid co-treated with Inulin] results in decreased expression of OSGIN1 mRNA (PMID 36331819)
- [perfluorooctane sulfonic acid co-treated with Inulin] results in increased expression of OST4 mRNA (PMID 36331819)
- [perfluorooctane sulfonic acid co-treated with Inulin] results in decreased expression of OSTM1 mRNA (PMID 36331819)
- [perfluorooctane sulfonic acid co-treated with Inulin] results in decreased expression of OTUD7B mRNA (PMID 36331819)
- [perfluorooctane sulfonic acid co-treated with Inulin] results in increased expression of OVOL3 mRNA (PMID 36331819)
- [perfluorooctane sulfonic acid co-treated with Inulin] results in increased expression of OXLD1 mRNA (PMID 36331819)
- [perfluorooctane sulfonic acid co-treated with Inulin] results in increased expression of P2RX4 mRNA (PMID 36331819)
- [perfluorooctane sulfonic acid co-treated with Inulin] results in increased expression of P2RY14 mRNA (PMID 36331819)
- [perfluorooctane sulfonic acid co-treated with Inulin] results in decreased expression of P3H1 mRNA (PMID 36331819)
- [perfluorooctane sulfonic acid co-treated with Inulin] results in decreased expression of PAFAH1B1 mRNA (PMID 36331819)
- [perfluorooctane sulfonic acid co-treated with Inulin] results in increased expression of PAFAH2 mRNA (PMID 36331819)
- [perfluorooctane sulfonic acid co-treated with Inulin] results in decreased expression of PAMR1 mRNA (PMID 36331819)
- [perfluorooctane sulfonic acid co-treated with Inulin] results in increased expression of PAPSS2 mRNA (PMID 36331819)
- [perfluorooctane sulfonic acid co-treated with Inulin] results in decreased expression of PAQR3 mRNA (PMID 36331819)
- [perfluorooctane sulfonic acid co-treated with Inulin] results in decreased expression of PAQR9 mRNA (PMID 36331819)
- [perfluorooctane sulfonic acid co-treated with Inulin] results in increased expression of PARK7 mRNA (PMID 36331819)
- [perfluorooctane sulfonic acid co-treated with Inulin] results in increased expression of PARP10 mRNA (PMID 36331819)
- [perfluorooctane sulfonic acid co-treated with Inulin] results in decreased expression of PARP14 mRNA (PMID 36331819)
- [perfluorooctane sulfonic acid co-treated with Inulin] results in decreased expression of PARP8 mRNA (PMID 36331819)
- [perfluorooctane sulfonic acid co-treated with Inulin] results in decreased expression of PBXIP1 mRNA (PMID 36331819)
- [perfluorooctane sulfonic acid co-treated with Inulin] results in increased expression of PCBD1 mRNA (PMID 36331819)
- [perfluorooctane sulfonic acid co-treated with Inulin] results in increased expression of PCCA mRNA (PMID 36331819)
- [perfluorooctane sulfonic acid co-treated with Inulin] results in decreased expression of PCDH1 mRNA (PMID 36331819)
- [perfluorooctane sulfonic acid co-treated with Inulin] results in decreased expression of PCDH7 mRNA (PMID 36331819)
- [perfluorooctane sulfonic acid co-treated with Inulin] results in decreased expression of PCF11 mRNA (PMID 36331819)
- [perfluorooctane sulfonic acid co-treated with Inulin] results in decreased expression of PCGF2 mRNA (PMID 36331819)
- [perfluorooctane sulfonic acid co-treated with Inulin] results in increased expression of PCGF3 mRNA (PMID 36331819)
- [perfluorooctane sulfonic acid co-treated with Inulin] results in decreased expression of PCK1 mRNA (PMID 36331819)
- [perfluorooctane sulfonic acid co-treated with Inulin] results in decreased expression of PCOLCE mRNA (PMID 36331819)
- [perfluorooctane sulfonic acid co-treated with Inulin] results in increased expression of PCSK6 mRNA (PMID 36331819)
- [perfluorooctane sulfonic acid co-treated with Inulin] results in increased expression of PCTP mRNA (PMID 36331819)
- [perfluorooctane sulfonic acid co-treated with Inulin] results in decreased expression of PCX mRNA (PMID 36331819)
- [perfluorooctane sulfonic acid co-treated with Inulin] results in decreased expression of PDCD10 mRNA (PMID 36331819)
- [perfluorooctane sulfonic acid co-treated with Inulin] results in increased expression of PDE3B mRNA (PMID 36331819)
- [perfluorooctane sulfonic acid co-treated with Inulin] results in increased expression of PDE4C mRNA (PMID 36331819)
- [perfluorooctane sulfonic acid co-treated with Inulin] results in decreased expression of PDE4DIP mRNA (PMID 36331819)
- [perfluorooctane sulfonic acid co-treated with Inulin] results in decreased expression of PDGFD mRNA (PMID 36331819)
- [perfluorooctane sulfonic acid co-treated with Inulin] results in decreased expression of PDGFRA mRNA (PMID 36331819)
- [perfluorooctane sulfonic acid co-treated with Inulin] results in decreased expression of PDGFRB mRNA (PMID 36331819)
- [perfluorooctane sulfonic acid co-treated with Inulin] results in increased expression of PDK1 mRNA (PMID 36331819)
- [perfluorooctane sulfonic acid co-treated with Inulin] results in increased expression of PDRG1 mRNA (PMID 36331819)
- [perfluorooctane sulfonic acid co-treated with Inulin] results in increased expression of PDXK mRNA (PMID 36331819)
- [perfluorooctane sulfonic acid co-treated with Inulin] results in increased expression of PDZRN3 mRNA (PMID 36331819)
- [perfluorooctane sulfonic acid co-treated with Inulin] results in increased expression of PEBP1 mRNA (PMID 36331819)
- [perfluorooctane sulfonic acid co-treated with Inulin] results in increased expression of PEF1 mRNA (PMID 36331819)
- [perfluorooctane sulfonic acid co-treated with Inulin] results in increased expression of PEG3 mRNA (PMID 36331819)
- [perfluorooctane sulfonic acid co-treated with Inulin] results in increased expression of PEPD mRNA (PMID 36331819)
- [perfluorooctane sulfonic acid co-treated with Inulin] results in increased expression of PEX11A mRNA (PMID 36331819)
- [perfluorooctane sulfonic acid co-treated with Inulin] results in decreased expression of PEX2 mRNA (PMID 36331819)
- [perfluorooctane sulfonic acid co-treated with Inulin] results in increased expression of PEX3 mRNA (PMID 36331819)
- [perfluorooctane sulfonic acid co-treated with Inulin] results in increased expression of PFKM mRNA (PMID 36331819)
- [perfluorooctane sulfonic acid co-treated with Inulin] results in decreased expression of PFKP mRNA (PMID 36331819)
- [perfluorooctane sulfonic acid co-treated with Inulin] results in increased expression of PGAP2 mRNA (PMID 36331819)
- [perfluorooctane sulfonic acid co-treated with Inulin] results in increased expression of PGBD1 mRNA (PMID 36331819)
- [perfluorooctane sulfonic acid co-treated with Inulin] results in increased expression of PGLS mRNA (PMID 36331819)
- [perfluorooctane sulfonic acid co-treated with Inulin] results in decreased expression of PGLYRP2 mRNA (PMID 36331819)
- [perfluorooctane sulfonic acid co-treated with Inulin] results in decreased expression of PGM1 mRNA (PMID 36331819)
- [perfluorooctane sulfonic acid co-treated with Inulin] results in decreased expression of PGM3 mRNA (PMID 36331819)
- [perfluorooctane sulfonic acid co-treated with Inulin] results in increased expression of PGP mRNA (PMID 36331819)
- [perfluorooctane sulfonic acid co-treated with Inulin] results in increased expression of PGRMC1 mRNA (PMID 36331819)
- [perfluorooctane sulfonic acid co-treated with Inulin] results in decreased expression of PHAF1 mRNA (PMID 36331819)
- [perfluorooctane sulfonic acid co-treated with Inulin] results in increased expression of PHB1 mRNA (PMID 36331819)
- [perfluorooctane sulfonic acid co-treated with Inulin] results in increased expression of PHETA1 mRNA (PMID 36331819)
- [perfluorooctane sulfonic acid co-treated with Inulin] results in decreased expression of PHF13 mRNA (PMID 36331819)
- [perfluorooctane sulfonic acid co-treated with Inulin] results in increased expression of PHKB mRNA (PMID 36331819)
- [perfluorooctane sulfonic acid co-treated with Inulin] results in increased expression of PHKG1 mRNA (PMID 36331819)
- [perfluorooctane sulfonic acid co-treated with Inulin] results in increased expression of PHLDA2 mRNA (PMID 36331819)
- [perfluorooctane sulfonic acid co-treated with Inulin] results in decreased expression of PHLDA3 mRNA (PMID 36331819)
- [perfluorooctane sulfonic acid co-treated with Inulin] results in decreased expression of PI15 mRNA (PMID 36331819)
- [perfluorooctane sulfonic acid co-treated with Inulin] results in increased expression of PI4K2B mRNA (PMID 36331819)
- [perfluorooctane sulfonic acid co-treated with Inulin] results in decreased expression of PIAS1 mRNA (PMID 36331819)
- [perfluorooctane sulfonic acid co-treated with Inulin] results in increased expression of PICALM mRNA (PMID 36331819)
- [perfluorooctane sulfonic acid co-treated with Inulin] results in decreased expression of PIEZO2 mRNA (PMID 36331819)
- [perfluorooctane sulfonic acid co-treated with Inulin] results in increased expression of PIGK mRNA (PMID 36331819)
- [perfluorooctane sulfonic acid co-treated with Inulin] results in increased expression of PIGP mRNA (PMID 36331819)
- [perfluorooctane sulfonic acid co-treated with Inulin] results in decreased expression of PIGR mRNA (PMID 36331819)
- [perfluorooctane sulfonic acid co-treated with Inulin] results in decreased expression of PIK3C2A mRNA (PMID 36331819)
- [perfluorooctane sulfonic acid co-treated with Inulin] results in decreased expression of PIK3R1 mRNA (PMID 36331819)
- [perfluorooctane sulfonic acid co-treated with Inulin] results in decreased expression of PIP5K1A mRNA (PMID 36331819)
- [perfluorooctane sulfonic acid co-treated with Inulin] results in increased expression of PIR mRNA (PMID 36331819)
- [perfluorooctane sulfonic acid co-treated with Inulin] results in decreased expression of PJA1 mRNA (PMID 36331819)
- [perfluorooctane sulfonic acid co-treated with Inulin] results in increased expression of PLA2G12A mRNA (PMID 36331819)
- [perfluorooctane sulfonic acid co-treated with Inulin] results in increased expression of PLA2G6 mRNA (PMID 36331819)
- [perfluorooctane sulfonic acid co-treated with Inulin] results in increased expression of PLBD1 mRNA (PMID 36331819)
- [perfluorooctane sulfonic acid co-treated with Inulin] results in decreased expression of PLCB3 mRNA (PMID 36331819)
- [perfluorooctane sulfonic acid co-treated with Inulin] results in decreased expression of PLCD3 mRNA (PMID 36331819)
- [perfluorooctane sulfonic acid co-treated with Inulin] results in decreased expression of PLCE1 mRNA (PMID 36331819)
- [perfluorooctane sulfonic acid co-treated with Inulin] results in increased expression of PLCL2 mRNA (PMID 36331819)
- [perfluorooctane sulfonic acid co-treated with Inulin] results in decreased expression of PLEKHA6 mRNA (PMID 36331819)
- [perfluorooctane sulfonic acid co-treated with Inulin] results in decreased expression of PLEKHH3 mRNA (PMID 36331819)
- [perfluorooctane sulfonic acid co-treated with Inulin] results in decreased expression of PLET1 mRNA (PMID 36331819)
- [perfluorooctane sulfonic acid co-treated with Inulin] results in decreased expression of PLIN2 mRNA (PMID 36331819)
- [perfluorooctane sulfonic acid co-treated with Inulin] results in decreased expression of PLIN5 mRNA (PMID 36331819)
- [perfluorooctane sulfonic acid co-treated with Inulin] results in decreased expression of PLK5 mRNA (PMID 36331819)
- [perfluorooctane sulfonic acid co-treated with Inulin] results in increased expression of PLOD1 mRNA (PMID 36331819)
- [perfluorooctane sulfonic acid co-treated with Inulin] results in increased expression of PLPBP mRNA (PMID 36331819)
- [perfluorooctane sulfonic acid co-treated with Inulin] results in increased expression of PLPP6 mRNA (PMID 36331819)
- [perfluorooctane sulfonic acid co-treated with Inulin] results in decreased expression of PLRG1 mRNA (PMID 36331819)
- [perfluorooctane sulfonic acid co-treated with Inulin] results in increased expression of PLS1 mRNA (PMID 36331819)
- [perfluorooctane sulfonic acid co-treated with Inulin] results in increased expression of PLTP mRNA (PMID 36331819)
- [perfluorooctane sulfonic acid co-treated with Inulin] results in decreased expression of PLVAP mRNA (PMID 36331819)
- [perfluorooctane sulfonic acid co-treated with Inulin] results in decreased expression of PLXNA3 mRNA (PMID 36331819)
- [perfluorooctane sulfonic acid co-treated with Inulin] results in decreased expression of PLXNB1 mRNA (PMID 36331819)
- [perfluorooctane sulfonic acid co-treated with Inulin] results in increased expression of PLXNB2 mRNA (PMID 36331819)
- [perfluorooctane sulfonic acid co-treated with Inulin] results in decreased expression of PMEPA1 mRNA (PMID 36331819)
- [perfluorooctane sulfonic acid co-treated with Inulin] results in increased expression of PMM1 mRNA (PMID 36331819)
- [perfluorooctane sulfonic acid co-treated with Inulin] results in increased expression of PMPCB mRNA (PMID 36331819)
- [perfluorooctane sulfonic acid co-treated with Inulin] results in increased expression of PMVK mRNA (PMID 36331819)
- [perfluorooctane sulfonic acid co-treated with Inulin] results in increased expression of PNLIPRP1 mRNA (PMID 36331819)
- [perfluorooctane sulfonic acid co-treated with Inulin] results in decreased expression of PNPLA7 mRNA (PMID 36331819)
- [perfluorooctane sulfonic acid co-treated with Inulin] results in increased expression of PNPO mRNA (PMID 36331819)
- [perfluorooctane sulfonic acid co-treated with Inulin] results in decreased expression of PNRC1 mRNA (PMID 36331819)
- [perfluorooctane sulfonic acid co-treated with Inulin] results in increased expression of POLD4 mRNA (PMID 36331819)
- [perfluorooctane sulfonic acid co-treated with Inulin] results in decreased expression of POLR3B mRNA (PMID 36331819)
- [perfluorooctane sulfonic acid co-treated with Inulin] results in increased expression of POLR3GL mRNA (PMID 36331819)
- [perfluorooctane sulfonic acid co-treated with Inulin] results in decreased expression of POLRMT mRNA (PMID 36331819)
- [perfluorooctane sulfonic acid co-treated with Inulin] results in increased expression of PON3 mRNA (PMID 36331819)
- [perfluorooctane sulfonic acid co-treated with Inulin] results in increased expression of POR mRNA (PMID 36331819)
- [perfluorooctane sulfonic acid co-treated with Inulin] results in decreased expression of PPA1 mRNA (PMID 36331819)
- [perfluorooctane sulfonic acid co-treated with Inulin] results in increased expression of PPA2 mRNA (PMID 36331819)
- [perfluorooctane sulfonic acid co-treated with Inulin] results in increased expression of PPAN mRNA (PMID 36331819)
- [perfluorooctane sulfonic acid co-treated with Inulin] results in decreased expression of PPARA mRNA (PMID 36331819)
- [perfluorooctane sulfonic acid co-treated with Inulin] results in decreased expression of PPARGC1A mRNA (PMID 36331819)
- [perfluorooctane sulfonic acid co-treated with Inulin] results in increased expression of PPCDC mRNA (PMID 36331819)
- [perfluorooctane sulfonic acid co-treated with Inulin] results in increased expression of PPCS mRNA (PMID 36331819)
- [perfluorooctane sulfonic acid co-treated with Inulin] results in decreased expression of PPFIBP1 mRNA (PMID 36331819)
- [perfluorooctane sulfonic acid co-treated with Inulin] results in increased expression of PPIL1 mRNA (PMID 36331819)
- [perfluorooctane sulfonic acid co-treated with Inulin] results in decreased expression of PPM1D mRNA (PMID 36331819)
